Organism: Mus musculus
Source: CORUM 5.0

Subunits:
1. Birc2
2. Birc3
3. Map3k14
4. Traf2
5. Traf3

Complex: NIK regulatory complex